Pathway figure: Intermittent hypoxia aggravates asthma inflammation via NLRP3/IL-1Beta-dependent pyroptosis mediated by the HIF-1A signalling pathway
Paper: Intermittent hypoxia aggravates asthma inflammation via NLRP3/IL-1β-dependent pyroptosis mediated by HIF-1α signalling pathway. Ling Zhou, et al. Chin Med J (Engl). 2025 Jun 25;138(14). PMC12273680, F7
Automatic matches of the figure's words to Homo sapiens gene names (unchecked): IH, NLRP3, GSDMD
Automatic matches of the figure's words to Mus musculus gene names (unchecked): Hif1a, Nlrp3, Gsdmd

Caption: Intermittent hypoxia aggravates asthma inflammation via NLRP3/IL-1β-dependent pyroptosis mediated by the HIF-1α signalling pathway. ASC: Apoptosis-associated speck-like protein containing a CARD; GSDMD: Gasdermin D; HIF-1α: Hypoxia-inducible factor-1α; IH: Intermittent hypoxia; IL: Interleukin; MMP-9: Matrix metalloproteinase-9; NE: Neutrophil elastase; NLRP3: Nucleotide-binding oligomerization domain-like receptor protein 3; OSAHS: Obstructive sleep apnea hypopnea syndrome; OVA: Ovalbumin; TNF-α: Tumor necrosis factor-α
